A lipid-related gene of Macaca mulatta (LIPID MAPS Proteome Database).

KEGG pathways: Inositol phosphate metabolism
GO function: acid phosphatase activity (IEA); bisphosphoglycerate 3-phosphatase activity (IEA)
GO component: extracellular vesicular exosome (IEA)
Domains: Histidine acid phosphatase, eukaryotic; Histidine phosphatase superfamily; Histidine phosphatase superfamily, clade-2

Together, these records describe MINPP1, multiple inositol-polyphosphate phosphatase 1 (Macaca mulatta).